Heat-stable enterotoxin receptor (gene GUCY2C, UniProt P25092, HMDBP01070, locus 12p12); also called GC-C, Guanylyl cyclase C, Intestinal guanylate cyclase, STA receptor, hSTAR

Organism: Homo sapiens
EC: 4.6.1.2
Location: Membrane; Single-pass type I membrane protein
General function: Involved in phosphorus-oxygen lyase activity
Specific function: Receptor for the E.coli heat-stable enterotoxin (E.coli enterotoxin markedly stimulates the accumulation of cGMP in mammalian cells expressing GC-C). Also activated by the endogenous peptide guanylin.
Domains: Guanylate_cyc (PF00211), ANF_receptor (PF01094), Pkinase_Tyr (PF07714)

Reactions
reaction R00434 (experimental data)

Pathways
Purine metabolism (map00230)

Associated metabolites
Guanosine triphosphate; Guanosine monophosphate; Cyclic GMP; Pyrophosphate; Phosphate; Guanylin; Uroguanylin

Gene Ontology
Biological process: regulation of cell proliferation; intracellular signal transduction; response to toxin; receptor guanylyl cyclase signaling pathway
Cellular component: integral to membrane; intracellular
Function: protein kinase activity; phosphorus-oxygen lyase activity; lyase activity; atp binding; adenyl ribonucleotide binding; adenyl nucleotide binding; purine nucleoside binding; nucleoside binding; kinase activity; transferase activity, transferring phosphorus-containing groups; transferase activity; catalytic activity; binding
Molecular function: toxin binding; protein kinase activity; GTP binding; guanylate cyclase activity; ATP binding
Process: nitrogen compound metabolic process; nucleobase, nucleoside, nucleotide and nucleic acid metabolic process; intracellular signaling pathway; cellular nitrogen compound metabolic process; signaling; protein amino acid phosphorylation; metabolic process; signaling pathway; cyclic nucleotide biosynthetic process; phosphorylation; nucleoside monophosphate metabolic process; nucleobase, nucleoside and nucleotide metabolic process; nucleoside phosphate metabolic process; nucleotide metabolic process; phosphate metabolic process; phosphorus metabolic process; cellular metabolic process; nucleoside monophosphate biosynthetic process

References
PMID 15489334, PMID 16541075, PMID 17344846, PMID 1680854, PMID 1718270, PMID 8605253, PMID 8381596, PMID 11950846